MNXR203702: reaction in the MetaNetX namespace

Reaction: pyrrolizixenacetamide + H2O = 3-amino-5,6,7,7a-tetrahydro-1H-pyrrolizin-1-one + H(+) + acetate
Mass and charge balanced.
Compounds:
- pyrrolizixenacetamide (MNXM1412207; chebi:232461), C9H12N2O2, charge 0, SMILES CC(=O)NC1=CC(=O)C2CCCN12
- H2O (WATER; mnx:WATER), H2O, charge 0, SMILES [H]O[H]
- 3-amino-5,6,7,7a-tetrahydro-1H-pyrrolizin-1-one (MNXM1412208; chebi:232462), C7H10N2O, charge 0, SMILES NC1=CC(=O)C2CCCN12
- H(+) (MNXM1; mnx:PROTON), H, charge 1, SMILES [H+]
- acetate (MNXM26; chebi:30089), C2H3O2, charge -1, SMILES CC(=O)[O-]

The same reaction in each source database:
- Rhea 83307: pyrrolizixenacetamide + H2O = 3-amino-5,6,7,7a-tetrahydro-1H-pyrrolizin-1-one + acetate + H(+)
